MNXR204350: reaction in the MetaNetX namespace

Reaction: (3S)-hydroxytetradecanoyl-CoA + (S)-carnitine = 3-hydroxytetradecanoylcarnitine + CoA
Mass and charge balanced.

The same reaction in each source database:
- VMH C14OHc: L-Carnitine + (S)-3-Hydroxytetradecanoyl-CoA => Coenzyme A + 3-hydroxy-tetradecanoyl carnitine
